urate oxidase (EC 1.7.3.3): catalytic mechanism

Urate oxidase is an essential enzyme involved in purine degradation pathway. It is responsible for the conversion of uric acid to allantoin, thus catalysing the oxidative ring opening of the purine ring in the degradative pathway. The enzyme is lacking in humans, it can therefore be used as a protein drug to treat / reduce toxic uric acid accumulation. The active enzyme is a homotetramer, each dimer can be considered as a porin-like structure, with the 16 antiparallel strands superimposed in a reverse handed manner on those from a porin, the helices taking the place of the membrane. The enzyme was originally thought to require a copper cofactor, however it has since been shown that is doesn't require a cofactor [PMID:12680763]. The enzyme is a member of a family of proteins with multimeric barrels face to face related by two-fold symmetry, proposed to be a new family of tunnel-shaped proteins.
Reference protein: Uricase, uaZ (Q00511) of Aspergillus flavus
Reaction: dioxygen (CHEBI:15379) + water (CHEBI:15377) + 7,9-dihydro-1H-purine-2,6,8(3H)-trione (CHEBI:17775) => hydrogen peroxide (CHEBI:16240) + 5-hydroxyisouric acid (CHEBI:18072)

Catalytic residues:
- Lys11 (Lys10 in PDB 1wrr chain A, CATH 3.10.270.10): hydrogen bond donor, proton acceptor, proton donor, proton relay
- Thr58 (Thr57 in PDB 1wrr chain A, CATH 3.10.270.10): electrostatic stabiliser, hydrogen bond acceptor, hydrogen bond donor, proton acceptor, proton donor, proton relay
- His257 (His256 in PDB 1wrr chain A, CATH 3.10.270.10): hydrogen bond acceptor, hydrogen bond donor, proton acceptor, proton donor, proton relay
- Arg177 (Arg176 in PDB 1wrr chain A, CATH 3.10.270.10): electrostatic stabiliser
- Gln229 (Gln228 in PDB 1wrr chain A, CATH 3.10.270.10): electrostatic stabiliser, hydrogen bond acceptor, hydrogen bond donor

Mechanism proposal 1 (rating 3 of 3): Urate oxidase catalyses the first step of the oxidation of uric acid. This reaction is followed by several uncatalysed steps to give allantoin. There is no prosthetic group or metal ion present in the catalytic reaction. Most of the enzyme's catalytic activity results from isolating its substrates in the optimum geometry for the reaction to occur. Uric acid is stabilised as a dianion by urate oxidase through hydrogen bonds with ARG 176 and GLN 228. GLN 228 is positioned to anchor the purine ring.
Step 1. Water deprotonates His256AA, which deprotonates the urate substrate through Lys10 and Thr57.
Step 2. The C2 oxyanion collapses initiating a single electron transfer to dioxygen, which deprotonates water.
Step 3. The dioxygen radical undergoes a homolytic reaction and colligates to the urate radical.
Step 4. The peroxo group deprotonates urate hydroperoxide, which initiates the elimination of hydrogen peroxide.
Step 5. N7 of the substrate deprotonates water, which initiates a nucleophilic attack on the C5 of the substrate in an addition reaction.
Chemical components: colligation, intermediate terminated, overall product formed, native state of enzyme regenerated, proton relay, bimolecular electrophilic addition, rate-determining step, assisted tautomerisation (not keto-enol), electron transfer, intermediate collapse, radical formation, overall reactant used, intermediate formation, proton transfer, intramolecular elimination, radical termination
References: General Base Catalysis in the Urate Oxidase Reaction: Evidence for a Novel Thr−Lys Catalytic Diad† (PMID:12680763); Complexed and ligand-free high-resolution structures of urate oxidase (Uox) fromAspergillus flavus: a reassignment of the active-site binding mode (PMID:14993669); Oxygen Pressurized X-Ray Crystallography: Probing the Dioxygen Binding Site in Cofactorless Urate Oxidase and Implications for Its Catalytic Mechanism (PMID:18375516); Structural analysis of urate oxidase in complex with its natural substrate inhibited by cyanide: Mechanistic implications (PMID:18638417); Functional relevance of the internal hydrophobic cavity of urate oxidase (PMID:24657440); Crystal Structure of the protein drug urate oxidase-inhibitor complex at 2.05 Å resolution (PMID:9360612); X-ray, ESR, and quantum mechanics studies unravel a spin well in the cofactor-less urate oxidase (PMID:21491497); Recapture of [S]-allantoin, the product of the two-step degradation of uric acid, by urate oxidase (PMID:16545381); Intrinsic reactivity of uric acid with dioxygen: Towards the elucidation of the catalytic mechanism of urate oxidase (PMID:19539344); Direct Evidence for a Peroxide Intermediate and a Reactive Enzyme-Substrate-Dioxygen Configuration in a Cofactor-free Oxidase (PMID:25314114); The Neutron Structure of Urate Oxidase Resolves a Long-Standing Mechanistic Conundrum and Reveals Unexpected Changes in Protonation (PMID:24466188)
